GUCA1B: pathway-derived functional interactions
Reactome functional interaction network. Organism: Homo sapiens.

- GUCA1B acts on [activation] GUCA1C.
- GUCA1B is functionally linked, without direction, to [activation, inhibition, same complex, shared input] GUCY2D, GUCY2F.
- GUCA1B is functionally linked, without direction, to [same reaction] GUCA1A.